Organism: Homo sapiens (Human)

Sub-pathway: acetoacetate from (S)-3-hydroxy-3-methylglutaryl-CoA
Step 1 of 1: Hydroxymethylglutaryl-CoA lyase, mitochondrial, gene HMGCL, UniProt P35914, EC 4.1.3.4
  (3S)-3-hydroxy-3-methylglutaryl-CoA = acetoacetate + acetyl-CoA [RHEA:24404] PMID:22847177, PMID:22865860
  Cofactors: a divalent metal cation
  Regulation: Stimulated by reducing agents such as dithiothreitol (DTT).
  Location: Mitochondrion matrix. Peroxisome
Step 1 of 1: 3-hydroxy-3-methylglutaryl-CoA lyase, cytoplasmic, gene HMGCLL1, UniProt Q8TB92, EC 4.1.3.4
  (3S)-3-hydroxy-3-methylglutaryl-CoA = acetoacetate + acetyl-CoA [RHEA:24404] PMID:22847177, PMID:22865860
  Cofactors: a divalent metal cation
  Location: Cytoplasm, cytosol. Endoplasmic reticulum membrane; Peripheral membrane protein
  Function: Non-mitochondrial 3-hydroxy-3-methylglutaryl-CoA lyase that catalyzes a cation-dependent cleavage of (S)-3-hydroxy-3-methylglutaryl-CoA into acetyl-CoA and acetoacetate, a key step in ketogenesis, the products of which support energy production in nonhepatic animal tissues.

Pathway: (S)-3-hydroxy-3-methylglutaryl-CoA degradation (metabolic intermediate metabolism) in Homo sapiens (Human).
